Organism: Saccharomyces cerevisiae S288C
Assembly: Heterodimer

Components:
1. SPT5 (Transcription elongation factor SPT5, UniProt P27692), 1 copy
2. SPT4 (Transcription elongation factor SPT4, UniProt P32914), 1 copy

Evidence: physical interaction evidence used in manual assertion (ECO:0000353); intact:EBI-1372180
References: PMID 19000817

Complex: SPT4-SPT5 transcription elongation factor complex
Complex Portal accession: CPX-1661
Also called: Spt4-Spt5 heterodimer; 5,6-Dichloro-1-beta-D-ribofuranosylbenzimidazole sensitivity inducing factor complex; DRB sensitivity inducing factor complex; DSIF complex; Elongation Factor Spt4/5

An essential RNA polymerase II elongation factor which functions in the control of RNAP II processivity. Mediates both activation and inhibition of transcription elongation, and plays a role in pre-mRNA processing. This complex seems to be important for the stability of the RNA polymerase II elongation machinery on the chromatin template but not for the inherent ability of this machinery to translocate down the gene. Binds RNA in a sequence-specific manner by recognizing multiple AA repeat sequences and a region within the conserved NusG N-terminal (NGN) domain of SPT5 contacts the non-template strand of DNA both upstream of RNAPII and in the transcription bubble.

Gene Ontology: transcription elongation by RNA polymerase II (GO:0006368); DSIF complex (GO:0032044); single-stranded RNA binding (GO:0003727); nucleus (GO:0005634); DNA binding (GO:0003677)